Reaction: UDP (MNXM1102128) + Type IB glycolipid (MNXM163600) = UDP-alpha-D-galactose (MNXM1104754) + Type IH glycolipid (MNXM91322)
Not balanced or not checked.
Compounds:
- UDP (MNXM1102128; chebi:58223), C9H11N2O12P2, charge -3, SMILES O=C1C=CN([C@@H]2O[C@H](COP(=O)([O-])OP(=O)([O-])[O-])[C@@H](O)[C@H]2O)C(=O)N1
- Type IB glycolipid (MNXM163600; biggM:galfucgalacglcgalgluside_hs), C57H99N2O32*, charge 0, SMILES [*]C(=O)N[C@@H](CO[C@@H]1O[C@H](CO)[C@@H](O[C@@H]2O[C@H](CO)[C@H](O)[C@H](O[C@@H]3O[C@H](CO)[C@@H](O)[C@H](O[C@@H]4O[C@H](CO)[C@H](O)[C@H](O[C@H]5O[C@H](CO)[C@H](O)[C@H](O)[C@H]5O)[C@H]4O[C@@H]4O[C@@H](C)[C@@H](O)[C@@H](O)[C@@H]4O)[C@H]3NC(C)=O)[C@H]2O)[C@H](O)[C@H]1O)[C@H](O)/C=C/CCCCCCCCCCCCC
- UDP-alpha-D-galactose (MNXM1104754; chebi:66914), C15H22N2O17P2, charge -2, SMILES O=C1C=CN([C@@H]2O[C@H](COP(=O)([O-])OP(=O)([O-])O[C@H]3O[C@H](CO)[C@H](O)[C@H](O)[C@H]3O)[C@@H](O)[C@H]2O)C(=O)N1
- Type IH glycolipid (MNXM91322; biggM:fucgalacglcgalgluside_hs), C51H89N2O27*, charge 0, SMILES [*]C(=O)N[C@@H](CO[C@@H]1O[C@H](CO)[C@@H](O[C@@H]2O[C@H](CO)[C@H](O[C@@H]3O[C@H](CO)[C@@H](O)[C@H](O[C@@H]4O[C@H](CO)[C@H](O)[C@H](O)[C@H]4O[C@@H]4O[C@@H](C)[C@@H](O)[C@@H](O)[C@@H]4O)[C@H]3NC(C)=O)[C@H](O)[C@H]2O)[C@H](O)[C@H]1O)[C@H](O)/C=C/CCCCCCCCCCCCC

The same reaction in each source database:
- BiGG: H+ + UDP C9H11N2O12P2 + Type IB glycolipid = UDPgalactose + Type IH glycolipid

Names: ABO blood group (transferase A, alpha 1-3-N-acetylgalactosaminyltransferase; transferase B, alpha 1-3-galactosyltransferase)

Source identifiers: BiGG ABO2g
MetaNetX MNXR95170
